A KEGG ortholog group

[Pathways]
Salmonella infection (map05132)
Measles (map05162)

[Functional classification]
KEGG Orthology (KO) > Brite Hierarchies > Protein families: genetic information processing > Membrane trafficking
KEGG Orthology (KO) > Brite Hierarchies > Protein families: signaling and cellular processes > GTP-binding proteins
Membrane trafficking > Endosome - Golgi transport > Rab GTPases and associated proteins > Rab GTPases
GTP-binding proteins > Small (monomeric) G-proteins > Rab Family > Rab7/9 [OT]

This ortholog is Ras-related protein Rab-9B.
KEGG ortholog K07900
Symbol: RAB9B

[Genes in model organisms]
Homo sapiens (human): RAB9B
Mus musculus (house mouse): Rab9b
Rattus norvegicus (rat): Rab9b
Danio rerio (zebrafish): rab9b

[References]
Seki N et al. cDNA cloning of a new member of the Ras superfamily, RAB9-like, on the human chromosome Xq22.1-q22.3 region. J Hum Genet 45:318-22 (2000) doi:10.1007/s100380070025
